Model structure of the MAPK module
Sampling-based Bayesian approaches reveal the importance of quasi-bistable behavior in cellular decision processes on the example of the MAPK signaling pathway in PC-12 cell lines. Antje Jensch, et al. BMC Syst Biol. 2017;11:11. PMC5267478, Fig. 3

Model structure of the MAPK module. a Reaction scheme of the MAPK module. Upon addition of growth factors, Raf, MEK and ERK are successively activated in a phosphorylation cascade. Different feedback topologies are assumed to shape context dependent ERK response: Effective negative feedback from ERK to Raf upon EGF stimulation (dotted line from ppERK to dephosphorylation of pRaf), and positive feedback in case of NGF stimulation (dashed line from ppERK to phosphorylation of Raf). b Differential equation model of the MAPK cascade. Bold parameters are the unknown constants, collected in the parameter vector θ, while gray parameters define the specific experimental condition for the simulation
